Category: Syndecan proteoglycan
Organism: Homo sapiens
Source: UniProt family, family

Members (4):
1. SDC1, SDC2, SDC3, SDC4